KCTD21-AS1 (Homo sapiens): relations recorded in Comparative Toxicogenomics Database

KCTD21-AS1 is affected by S-(1,2-dichlorovinyl)-L-cysteine [PMID 35811015]; all-trans-retinoic acid [PMID 33167477]; lipopolysaccharide [PMID 35811015].